Hydroxyeicosapentaenoates

SwissLipids class SLM:000501323.
Parent class: Eicosanoid derivatives
ChEBI: CHEBI:131874
Lipid structures in the class: 12